Caption: Summary of the biosynthetic pathway of the main monoterpenoids and sesquiterpenesin the D. indicum var. aromaticum essential oil, as identified in the present work. Notes: Dashed lines represent multiple steps; letters on arrows represent references reporting the converting steps. A: [], B: [], C: [], D: [], E: [], F: [], G: [].Numbers under compound names represent the relative content of the compound in HD oil by GC-MS normalization.
Paper: GC-MS Analysis of the Composition of the Essential Oil from Dendranthema indicum Var. Aromaticum Using Three Extraction Methods and Two Columns. Sanpeng Fan, et al. Molecules. 2018 Mar;23(3):576. PMC6017652, F4
Pathway figure: Summary of the biosynthetic pathway of the main monoterpenoids and sesquiterpenesin the D
